Kinetic measurements of one enzymatic reaction
Humulus lupulus: enzyme, CHIL1 (A0A2U7XUH7). Source: Noncatalytic chalcone isomerase-fold proteins in Humulus lupulus are auxiliary components in prenylated flavonoid biosynthesis (PMID 29760092).
  forward direction; tissue glandular trichome

Reaction: Desmethylxanthohumol + CHIL1 <-> Enzyme-ligand complex (SABIO-RK)